Pterocarpan phytoalexin biosynthesis in Medicago sativa (Alfalfa)

Class: Phytoalexin biosynthesis

Member: Isoflavone reductase, gene IFR, UniProt P52575, EC 1.3.1.45
  (3R)-vestitone + NADP(+) = 2'-hydroxyformononetin + NADPH + 2 H(+) [RHEA:22560] PMID:16600295
  Function: Reduces achiral isoflavones to chiral isoflavanones during the biosynthesis of chiral pterocarpan phytoalexins. The reduction product is a third isomer, which represents the penultimate intermediate in the synthesis of the phytoalexin (-)-medicarpin, the major phytoalexin in Alfalfa.
  Evidence for the pathway: curator inference
